Organisms with evidence: Homo sapiens, Solanum lycopersicum, Thermotoga maritima, Escherichia coli str. K-12 substr. MG1655, Arabidopsis thaliana, Saccharomyces cerevisiae, Pseudomonas fluorescens, Cupriavidus necator H16, Alicycliphilus denitrificans
Source: MetaCyc

Reactions in order:
1. NAD(P)H + 2-oxoglutarate + ammonium + H+ <=> NAD(P)+ + H2O + L-glutamate (EC 1.4.1.3)
   enzyme: glutamate dehydrogenase [Homo sapiens], encoded by GLUD2 (P49448); located in mitochondrion
   enzyme: glutamate dehydrogenase [Homo sapiens], encoded by GLUD1 (P00367); inhibited by GTP; located in mitochondrion
   enzyme: glutamate dehydrogenase [Solanum lycopersicum], encoded by GDH1 (P93541)
   enzyme: glutamate dehydrogenase [Thermotoga maritima], encoded by gdh
2. L-glutamate + H+ => 4-aminobutanoate + CO2 (EC 4.1.1.15)
   enzyme: glutamate decarboxylase, gene not recorded
   enzyme: glutamate decarboxylase B [Escherichia coli], encoded by gadB (b1493); cofactors: pyridoxal 5'-phosphate; activated by chloride, fluoride, bromide; inhibited by chelidonate (competitive), acetylenedicarboxylate (competitive), azelate (competitive), malonate (competitive), chelidamate (competitive), gallate (competitive), suberate (competitive), 3-sulfanylpropanoate (competitive), oxalate (competitive), cyclogutamate, glutarate (competitive), pimelate (competitive), Cd2+, adipate (competitive), (4-bromo-1,3-phenylene)dimethanediol (competitive), Cu2+, phthalate (competitive), protocatechuate (competitive), 2-mercaptosuccinate (competitive), Hg2+, succinate (competitive), isophthalate (competitive), terephthalate (competitive), fumarate (competitive), 3,5-dihydroxybenzoate (competitive), Zn2+, (E)-glutaconate (competitive), maleate (competitive), 4,5-dihydroxyisophthalate (competitive); located in cytosol, membrane
   enzyme: glutamate decarboxylase A [Escherichia coli], encoded by gadA (b3517); cofactors: pyridoxal 5'-phosphate; activated by chloride ion, BR, F; inhibited by maleate (competitive), fumarate (competitive), 2-mercaptosuccinate (competitive), azelate (competitive), Hg2+, Cd2+, protocatechuate (competitive), succinate (competitive), (E)-glutaconate (competitive), 3,5-dihydroxybenzoate (competitive), cyclogutamate, malonate (competitive), isophthalate (competitive), oxalate (competitive), terephthalate (competitive), gallate (competitive), pimelate (competitive), (4-bromo-1,3-phenylene)dimethanediol (competitive), phthalate (competitive), suberate (competitive), adipate (competitive), 4,5-dihydroxyisophthalate (competitive), Zn2+, chelidamate (competitive), 3-sulfanylpropanoate (competitive), acetylenedicarboxylate (competitive), glutarate (competitive), Cu2+, chelidonate (competitive); located in cytosol
   enzyme: glutamate decarboxylase [Solanum lycopersicum], encoded by GAD (P54767)
   enzyme: glutamate decarboxylase [Homo sapiens], encoded by GAD2 (Q05329), GAD1 (Q99259); cofactors: pyridoxal 5'-phosphate
   enzyme: glutamate decarboxylase [Arabidopsis thaliana], encoded by GAD1, GAD2
   enzyme: glutamate decarboxylase [Saccharomyces cerevisiae], encoded by GAD1
3. 4-aminobutanoate + 2-oxoglutarate <=> succinate semialdehyde + L-glutamate (EC 2.6.1.19)
   enzyme: 4-aminobutyrate transaminase [Escherichia coli], encoded by gabT (b2662); cofactors: pyridoxal 5'-phosphate; inhibited by phenylhydrazine, carboxymethoxylamine, N-ethylmaleimide, Hg2+, 5,5'-dithio-bis-2-nitrobenzoate, gabaculine, hydroxylamine; located in cytosol
   enzyme: gamma-aminobutyrate transaminase [Saccharomyces cerevisiae], encoded by UGA1 (YGR019W); cofactors: pyridoxal 5'-phosphate
   enzyme: 4-aminobutyrate transaminase [Pseudomonas fluorescens], encoded by gabT (Q4KKA1)
   enzyme: 4-aminobutyrate aminotransferase [Escherichia coli], encoded by puuE (b1302); cofactors: pyridoxal 5'-phosphate; located in cytosol
   enzyme: 4-aminobutyrate aminotransferase [Ralstonia eutropha], encoded by gabT (Q0K2K2)
   enzyme: 4-aminobutyrate aminotransferase [Homo sapiens], encoded by ABAT (P80404); cofactors: pyridoxal 5'-phosphate; inhibited by vigabatrin; located in mitochondrial lumen
4. succinate semialdehyde + H2O + NAD+ => succinate + NADH + 2 H+ (EC 1.2.1.24)
   enzyme: succinate semialdehyde dehydrogenase [Homo sapiens], encoded by ALDH5A1 (P51649); activated by glutarate semialdehyde (allosteric); inhibited by 3-hydroxybenzaldehyde, Cu2+, Zn2+, disulfiram, Cr3+, Cd2+, Hg2+, 4-hydroxybenzaldehyde; located in mitochondrion
   enzyme: succinate semialdehyde dehydrogenase (NAD+) [Escherichia coli], encoded by sad (b1525); located in cytosol
   enzyme: succinate semialdehyde dehydrogenase, gene not recorded (protein succinic semialdehyde dehydrogenase); inhibited by AMP (competitive), NADH (competitive), ATP (noncompetitive), ADP, pyridoxal 5'-phosphate, 4-hydroxybenzaldehyde
   enzyme: succinate semialdehyde dehydrogenase [Solanum lycopersicum], encoded by SSR1 (B1Q3F6)
   enzyme: succinate-semialdehyde dehydrogenase (NAD+) [Escherichia coli], encoded by puuC (b1300); located in cytosol
   enzyme: succinate semialdehyde dehydrogenase, gene not recorded (protein NAD-dependent succinate semialdehyde dehydrogenase)
   enzyme: succinate-semialdehyde dehydrogenase (NAD+) [Alicycliphilus denitrificans], encoded by nmpF (A0A222FYW4)
   enzyme: succinate semialdehyde dehydrogenase (NAD+) [Arabidopsis thaliana], encoded by SSADH1

Genes (19): GLUD2, GLUD1, GDH1, gdh, gadB, gadA, GAD, GAD2, GAD1, gabT, UGA1, puuE, ABAT, ALDH5A1, sad, SSR1, puuC, nmpF, SSADH1

This is the pathway GABA shunt I

Identifier: GLUDEG-I-PWY
Synonyms: GABA shunt
Pathway class: 4-Aminobutanoate Degradation; L-glutamate Degradation
Sub-pathways: 4-aminobutanoate degradation I
Expected taxonomic range: Metazoa
